methylglyoxal degradation III

Organism: Homo sapiens
Source: HumanCyc (Pathway Commons 12) PWY-5453

General Background Methylglyoxal is produced in small amounts during glycolysis (via dihydroxyacetone phosphate), fatty acid metabolism (via acetone), and protein metabolism (via aminoacetone). Methylglyoxal is highly toxic, most likely as a result of its interaction with protein side chains (see (PMID 10597025) for a review). There are several pathways for the detoxification of methylglyoxal, based on different enzymes that are able to convert methylglyoxal to less toxic compounds. These enzymes include glyoxalase enzymes, methylglyoxal reductases, aldose reductases, aldehyde reductases and methylglyoxal dehydrogenases. About This Pathway In this pathway, methylglyoxal is reduced to acetol by the action of various enymes possessing g7558-monomer activity. Most of the enzymes that have been characterized with this activity belong to the family of NADPH-dependent aldo-keto reductases (AKRs). For example, the human aldose reductase (EC 1.1.1.21) and aldehyde reductase (EC 1.1.1.2) are both capable of reducing methylglyoxal to acetol (PMID 1537826). Prolonged incubations of E. coli cell-free extracts with methylglyoxal resulted in conversion of acetol to (S)-propane-1,2-diol (PMID 16077126). The enzyme proposed to catalyze this reaction is glycdeh-cplx (PMID 6183251, 3920199). In bacteria (S)-propane-1,2-diol is a dead-end metabolite and exits the cell rapidly (PMID 2644239). The same reaction has also been observed in mammalian systems, where it is catalyzed by hs01502-monomer (PMID 1537826). In mammals (S)-propane-1,2-diol is metabolized in the liver to L-lactate (PMID 1537826).
References, PMID: 16077126

Steps in order:

Reaction 1: acetol + NADP+ ↔ methylglyoxal + NADPH + H+
The best substrate was methylglyoxal (kcat = 142 min-1, kcat/Km = 1.8 x 107 M-1 min-1). The aldose reductase-catalyzed reduction of methylglyoxal produces 95% acetol and 5% D-lactaldehyde (PMID 1537826).
Inputs: NADPH + H+ + methylglyoxal
Outputs: NADP+ + acetol
Compartment: cytosol
Catalysed by: MEOS (CYP2E1) [endoplasmic reticulum membrane] | AR (AKR1B1) [extracellular region] | ARL-1 (AKR1B10) (EC 1.1.1.-)
Where:
  acetol = hydroxyacetone
References, PMID: 8627510, 1537826
Leads to: step 2

Reaction 2: acetol + NADH + H+ → (S)-propane-1,2-diol + NAD+
Acetol is a substrate of human aldose reductase, and the single product of this reaction is the L-specific isomer, (S)-propane-1,2-diol. The enzyme is much less efficient with acetol than with methylglyoxal. The Km for acetol is large (2.2 mmol), kcat = 73 min-1, and kcat/Km = 3.4 x 104 M-1 min-1)..
Inputs: acetol + H+ + NADH
Outputs: NAD+ + (S)-propane-1,2-diol
Compartment: cytosol
Catalysed by: AR (AKR1B1) [extracellular region] | ARL-1 (AKR1B10)
References, PMID: 1537826

Genes (3): AKR1B1, AKR1B10, CYP2E1